# 7,8-dihydrobiopterin:NADP+ oxidoreductase
KEGG reaction R02975

[Equation]
7,8-Dihydrobiopterin + NADP+ <=> Sepiapterin + NADPH + H+

[Compounds]
NADPH (C00005, C21H30N7O17P3)
NADP+ (C00006, C21H29N7O17P3)
H+ (C00080, H)
Sepiapterin (C00835, C9H11N5O3)
7,8-Dihydrobiopterin (C02953, C9H13N5O3)

[Substrate-product pairs]
NADPH / NADP+ (RC00001)
Sepiapterin / 7,8-Dihydrobiopterin (RC00823)

[Pathways]
Folate biosynthesis (map00790)
Metabolic pathways (map01100)

[Enzymes]
sepiapterin reductase (L-erythro-7,8-dihydrobiopterin-forming) (EC 1.1.1.153)
carbonyl reductase (NADPH) (EC 1.1.1.184)

[Orthologs]
sepiapterin reductase (SPR, K00072): human SPR
carbonyl reductase 1 (CBR1, K00079): human CBR1; Arabidopsis AT3G59710, AT5G51030, AT5G61830

[Cross-references]
RHEA: 18956

[References]
Park YS et al. Human carbonyl and aldose reductases: new catalytic functions in tetrahydrobiopterin biosynthesis. Biochem Biophys Res Commun 175:738-44 (1991) PMID:1902669
Iino T et al. Tetrahydrobiopterin is synthesized from 6-pyruvoyl-tetrahydropterin by the human aldo-keto reductase AKR1 family members. Arch Biochem Biophys 416:180-7 (2003) PMID:12893295
